Data on one enzyme class from the literature (BRENDA) (part 3 of 6)
Reaction: ATP + D-ribose 5-phosphate = AMP + 5-phospho-alpha-D-ribose 1-diphosphate

Inhibitors (-) (continued):
- L-tryptophan (no inhibition); Bacillus subtilis, Salmonella enterica subsp. enterica serovar Typhimurium, Hevea brasiliensis, Spinacia oleracea [Arnvig 1990, Switzer 1973, Gallois 1997, Krath 2001b]
- L-tryptophan (weak inhibition or no inhibition); Salmonella enterica subsp. enterica serovar Typhimurium [Switzer 1974]
- Mn2+ (complete inhibition above 0.4 mM); Hevea brasiliensis [Gallois 1997]
- NAD+ (100% inhibition at 1 mM); Homo sapiens [Fox 1972]
- NADH (72% inhibition at 1 mM); Homo sapiens [Fox 1972]
- NADPH (100% inhibition at 1 mM); Homo sapiens [Fox 1972]
- Ni2+; Salmonella enterica subsp. enterica serovar Typhimurium [Switzer 1978]
- nucleotides; Rattus norvegicus, Salmonella enterica subsp. enterica serovar Typhimurium [Switzer 1974, Switzer 1978]
- nucleotides (enzyme from HTC cells has an altered sensitivity to feedback inhibition by purine and pyrimidine nucleotides); Rattus norvegicus [Green 1973]
- nucleotides (nucleoside tri- and diphosphates are more effective than nucleoside monophosphates, ribonucleotides more effective than deoxynucleotides; purines more effective than pyrimidines); Salmonella enterica subsp. enterica serovar Typhimurium [Switzer 1974]
- nucleotides (purines more effective than pyrimidines); Salmonella enterica subsp. enterica serovar Typhimurium [Switzer 1973]
- phosphate; Mycobacterium tuberculosis, Pyrobaculum calidifontis [Lucarelli 2010, Bibi 2016]
- phosphate (IC50 of 28 mM); Spinacia oleracea [Ashihara 1977]
- phosphate (inhibition at high concentrations, more pronounced in the reverse reaction); Salmonella enterica subsp. enterica serovar Typhimurium [Switzer 1974]
- phosphate (inhibition at low concentrations of D-ribose 5-phosphate); Hevea brasiliensis [Gallois 1997]
- PRPP synthetase-associated proteins (inhibit catalytic and perhaps regulatory functions of the enzyme); Homo sapiens, Rattus norvegicus [Becker 2001, Tatibana 1995]
- SO42- (1 M, strong inhibition); [Bacillus] caldolyticus [Hove-Jensen 2004a]
- TDP (100% inhibition at 1 mM); Homo sapiens [Fox 1972]
- TDP (the enzyme in MAU V cells is less sensitive than the enzyme in extracts of wild-type cells, competitive with respect to ATP); Rattus norvegicus [Green 1973]
- TTP (47% inhibition at 1 mM); Homo sapiens [Fox 1972]
- UDP; Salmonella enterica subsp. enterica serovar Typhimurium [Switzer 1973]
- UDP (10%-16% inhibition at 1 mM); Homo sapiens, Rattus norvegicus [Fox 1972, Tatibana 1995]
- UDP (no effect at 1 mM); Homo sapiens [Nosal 1993]
- UDP (no inhibition); Rattus norvegicus, Hevea brasiliensis [Ishijima 1991, Gallois 1997]
- UMP; Mycobacterium tuberculosis [Breda 2012]
- UMP (10%-18% inhibition at 1 mM); Homo sapiens, Rattus norvegicus [Fox 1972, Tatibana 1995]
- UMP (no inhibition); Rattus norvegicus, Hevea brasiliensis [Ishijima 1991, Gallois 1997]
- UTP (5.0 mM, significant inhibition); [Bacillus] caldolyticus [Hove-Jensen 2004a]
- UTP (no inhibition); Hevea brasiliensis [Gallois 1997]
- UTP (substrate inhibition); Spinacia oleracea [Krath 2001a]
- UTP (weak inhibition at 1 mM); Rattus norvegicus [Tatibana 1995]
- XDP (36% inhibition at 1 mM); Homo sapiens [Fox 1972]
- XTP (22% inhibition at 1 mM); Homo sapiens [Fox 1972]

Ki:
- 0.01 mM for ADP (pH 7.4, 37ºC, wild-type cells); Rattus norvegicus [Green 1973]
- 0.01 mM for ADP (pH conditions and temperature conditions not mentioned); Homo sapiens [Becker 2001]
- 0.01 mM for AMP (pH 7.4, 37ºC, wild-type cells); Rattus norvegicus [Green 1973]
- 0.02 mM for Mn2+ (pH 7.5, 37ºC); Hevea brasiliensis [Gallois 1997]
- 0.03 mM for 5-phospho-alpha-D-ribose 1-diphosphate (pH 7.5, 37ºC); Hevea brasiliensis [Gallois 1997]
- 0.03 mM for alpha,beta-methyleneATP (pH and temperature conditions not mentioned); Salmonella enterica subsp. enterica serovar Typhimurium [Switzer 1978]
- 0.032 mM for Ca2+ (pH 8.0, 37ºC, D-ribose 5-phosphate 5 mM, Kis value); Escherichia coli [Willemoes 2000]
- 0.047 mM for Ca2+ (pH 8.0, 37ºC, D-ribose 5-phosphate 5 mM, Kii value); Escherichia coli [Willemoes 2000]
- 0.053 mM for Ca2+ (pH 8.0, 37ºC, D-ribose 5-phosphate 0.5 mM, Kis value); Escherichia coli [Willemoes 2000]
- 0.057 mM for ADP (pH and temperature not specified in the publication); Methanocaldococcus jannaschii [Kadziola 2005]
- 0.1 mM for 5-phospho-alpha-D-ribose 1-diphosphate (pH 7.4, 37ºC); Homo sapiens [Fox 1972]
- 0.1 mM for AMP (pH 7.4, 37ºC, MAU V cells); Rattus norvegicus [Green 1973]
- 0.11 mM for ADP (pH conditions not mentioned, 37ºC, ATP as substrate, Kis value); Spinacia oleracea [Krath 2001a]
- 0.11 mM for Ca2+ (pH 8.0, 37ºC, D-ribose 5-phosphate 0.5 mM, Kii value); Escherichia coli [Willemoes 2000]
- 0.113 mM for ADP; [Bacillus] caldolyticus [Hove-Jensen 2004a]
- 0.15 mM for ADP (pH and temperature conditions not mentioned); Rattus norvegicus [Roth 1978]
- 0.15 mM for TDP (pH 7.4, 37ºC, wild-type cells); Rattus norvegicus [Green 1973]
- 0.16 mM for 5-phospho-alpha-D-ribose 1-diphosphate (pH conditions not mentioned, 37ºC, ATP as substrate, Kis value); Spinacia oleracea [Krath 2001a]
- 0.167 mM for ATP (mutant enzyme K197A); Bacillus subtilis [Hove-Jensen 2005]
- 0.175 mM for ADP (pH 7.4, 37ºC, MAU V cells); Rattus norvegicus [Green 1973]
- 0.211 mM for D-ribose 5-phosphate (cosubstrate ATP, in 50 mM Tris-HCl pH 8.0, at 25°C); Mycobacterium tuberculosis [Breda 2012]
- 0.3 mM for AMP (pH 7.4, 37ºC, with D-ribose-5-phosphate); Homo sapiens [Fox 1972]
- 0.323 mM for ATP (mutant enzyme K199A); Bacillus subtilis [Hove-Jensen 2005]
- 0.33 mM for 5-phospho-alpha-D-ribose 1-diphosphate (pH conditions not mentioned, 37ºC, D-ribose 5-phosphate as substrate, Kis value); Spinacia oleracea [Krath 2001a]
- 0.334 mM for ADP (pH 8.0, 37ºC, D-ribose 5-phosphate 0.5 mM, Kii value); Escherichia coli [Willemoes 2000]
- 0.37 mM for 9-(2-phosphonylmethoxyethyl)adenine (pH 8.0,37ÂșC); Homo sapiens [Balzarini 1995]
- 0.38 mM for AMP (pH conditions not mentioned, 37ºC, D-ribose 5-phosphate as substrate, Kis value); Spinacia oleracea [Krath 2001a]
- 0.4 mM for AMP (pH 7.4, 37ºC, with MgATP2-); Homo sapiens [Fox 1972]
- 0.41 mM for 2',3'-dideoxy-2',3'-didehydro-adenosine-5'-monophosphate (pH 8.0, 37ÂșC); Homo sapiens [Balzarini 1995]
- 0.43 mM for AMP (pH conditions not mentioned, 37ºC, ATP as substrate, Kis value); Spinacia oleracea [Krath 2001a]
- 0.45 mM for AMP (pH 7.6, 37ºC, 5-phospho-alpha-D-ribose 1-diphosphate as substrate, isoenzyme 3); Spinacia oleracea [Krath 2001b]
- 0.49 mM for GDP; [Bacillus] caldolyticus [Hove-Jensen 2004a]
- 0.52 mM for 5-phospho-alpha-D-ribose 1-diphosphate (pH 7.6, 37ºC, ATP as substrate, isoenzyme 3); Spinacia oleracea [Krath 2001b]
- 0.522 mM for ADP (at pH 7.5 and 37°C); Mycobacterium tuberculosis [Alderwick 2011]
- 0.55 mM for 2',3'-dideoxy-2',3'-didehydro-adenosine-5'-monophosphate (pH 8.0, 37ÂșC); Escherichia coli [Balzarini 1995]
- 0.68 mM for ADP (pH 7.6, 37ºC, ATP as substrate, isoenzyme 3); Spinacia oleracea [Krath 2001b]
- 0.716 mM for D-ribose 5-phosphate (pH 8.0, 37ºC, Kii value); Escherichia coli [Willemoes 2000]
- 0.75 mM for TDP (pH 7.4, 37ºC, MAU V cells); Rattus norvegicus [Green 1973]
- 0.82 mM for 5-phospho-alpha-D-ribose 1-diphosphate (pH 7.6, 37ºC, 5-phospho-alpha-D-ribose 1-diphosphate as substrate, isoenzyme 3); Spinacia oleracea [Krath 2001b]
- 0.85 mM for alpha,beta-methylene ATP (pH and temperature not specified in the publication); Methanocaldococcus jannaschii [Kadziola 2005]
- 1.089 mM for ATP (wild-type enzyme); Bacillus subtilis [Hove-Jensen 2005]
- 1.18 mM for D-ribose 5-phosphate (pH 8.0, 37ºC, Kis value); Escherichia coli [Willemoes 2000]
- 1.22 mM for ADP (pH 7.6, 37ºC, 5-phospho-alpha-D-ribose 1-diphosphate as substrate, isoenzyme 3); Spinacia oleracea [Krath 2001b]
- 1.4 mM for 9-(2-phosphonylmethoxyethoxy)adenine (pH 8.0, 37ÂșC); Escherichia coli [Balzarini 1995]
- 1.62 mM for AMP (pH 7.6, 37ºC, ATP as substrate, isoenzyme 3); Spinacia oleracea [Krath 2001b]
- 1.9 mM for 9-(2-phosphonylmethoxyethyl)adenine (pH 8.0, 37ÂșC); Escherichia coli [Balzarini 1995]
- 10 mM for DL-1,4-Anhydroribitol 5-phosphate (pH and temperature conditions not mentioned); Salmonella enterica subsp. enterica serovar Typhimurium [Switzer 1978]
- 2.2 mM for 5-phospho-alpha-D-ribose 1-diphosphate (pH conditions not mentioned, 37ºC, D-ribose 5-phosphate as substrate, Kii value); Spinacia oleracea [Krath 2001a]
- 3.9 mM for AMP (pH conditions not mentioned, 37ºC, D-ribose 5-phosphate as substrate, Kii value); Spinacia oleracea [Krath 2001a]
- 5.6 mM for AMP (pH conditions not mentioned, 37ºC, ATP as substrate, Kii value); Spinacia oleracea [Krath 2001a]

IC50:
- 0.05 mM for Ca2+ (IC50 of 0.05 mM); Salmonella enterica subsp. enterica serovar Typhimurium [Switzer 1978]
- 0.07 mM for ADP (in 50 mM Tris-HCl pH 8.0, at 25°C); Mycobacterium tuberculosis [Breda 2012]
- 0.07 mM for ADP (mutant enzyme D58H, in 50 mM potassium phosphate at pH 7.5, 5 mM MgCl2, at 37°C); Bacillus amyloliquefaciens [Zakataeva 2012]
- 0.08 mM for ADP (wild type enzyme, in 50 mM potassium phosphate at pH 7.5, 5 mM MgCl2, at 37°C); Bacillus amyloliquefaciens [Zakataeva 2012]
- 0.174 mM for ADP (pH 7.5, 25°C); Mycolicibacterium smegmatis [Donini 2017]
- 0.4 mM for GDP (in 50 mM potassium phosphate pH 8.0, at 37°C); Mycobacterium tuberculosis [Lucarelli 2010]
- 0.44 mM for ADP (mutant enzyme N120S, in 50 mM potassium phosphate at pH 7.5, 5 mM MgCl2, at 37°C); Bacillus amyloliquefaciens [Zakataeva 2012]
- 0.45 mM for GDP (wild type enzyme, in 50 mM potassium phosphate at pH 7.5, 5 mM MgCl2, at 37°C); Bacillus amyloliquefaciens [Zakataeva 2012]
- 0.51 mM for GDP (mutant enzyme D58H, in 50 mM potassium phosphate at pH 7.5, 5 mM MgCl2, at 37°C); Bacillus amyloliquefaciens [Zakataeva 2012]
- 0.84 mM for ADP (mutant enzyme L135I, in 50 mM potassium phosphate at pH 7.5, 5 mM MgCl2, at 37°C); Bacillus amyloliquefaciens [Zakataeva 2012]
- 0.86 mM for 9-(2-phosphonylmethoxyethoxy)adenine (IC50 of 0.86 mM); Escherichia coli [Balzarini 1995]
- 0.9 mM for GDP (in 50 mM Tris-HCl pH 8.0, at 25°C); Mycobacterium tuberculosis [Breda 2012]
- 1 mM for GDP (IC50 above 1 mM, mutant enzyme L135I, in 50 mM potassium phosphate at pH 7.5, 5 mM MgCl2, at 37°C); Bacillus amyloliquefaciens [Zakataeva 2012]
- 1 mM for GDP (IC50 above 1 mM, mutant enzyme N120S, in 50 mM potassium phosphate at pH 7.5, 5 mM MgCl2, at 37°C); Bacillus amyloliquefaciens [Zakataeva 2012]
- 1.9 mM for 9-(2-phosphonylmethoxyethyl)adenine (IC50 of 1.9 mM); Escherichia coli [Balzarini 1995]
- 100 mM for phosphate (in 50 mM potassium phosphate pH 8.0, at 37°C); Mycobacterium tuberculosis [Lucarelli 2010]
- 2.1 mM for 9-(2-phosphonylmethoxyethyl)adenine (IC50 of 2.1 mM); Homo sapiens [Balzarini 1995]
- 2.5 mM for 9-(2-phosphonylmethoxyethoxy)adenine (IC50 of more than 2.5 mM); Homo sapiens [Balzarini 1995]
- 28 mM for phosphate (IC50 of 28 mM); Spinacia oleracea [Ashihara 1977]
- 3 mM for UMP (in 50 mM Tris-HCl pH 8.0, at 25°C); Mycobacterium tuberculosis [Breda 2012]
- 5 mM for GDP (in 50 mM potassium phosphate pH 8.0, at 37°C); Mycobacterium tuberculosis [Lucarelli 2010]

KM:
- increasing phosphate concentrations, increases Km values for ATP and D-ribose-5-phosphate; Salmonella enterica subsp. enterica serovar Typhimurium [Switzer 1974]
- 0.0002 mM for Mg2+ (pH 7.4, 37ºC); Homo sapiens [Fox 1972]
- 0.007 mM for ATP (pH 8.0, 37ÂșC); Homo sapiens [Balzarini 1995]
- 0.008 mM for ATP (pH 8.0, 37ÂșC, isoenzyme I); Rattus norvegicus [Balzarini 1995]
- 0.008 mM for phosphate (pH 7.4, 37ºC); Rattus norvegicus [Green 1973]
- 0.0082 mM for D-ribose 5-phosphate (at pH 7.5 and 37°C); Mycobacterium tuberculosis [Alderwick 2011]
- 0.011 mM for D-ribose 5-phosphate (pH 8.0, 75°C); Thermus thermophilus [Esipov 2016]
- 0.013 mM for ATP (pH 8.0, 75°C); Thermus thermophilus [Esipov 2016]
- 0.014 mM for ATP (ATP in form of MgATP2-); Homo sapiens [Switzer 1974, Fox 1972]
- 0.014 mM for ATP (pH 7.4, 37ºC); Homo sapiens [Fox 1972]
- 0.014 mM for ATP (pH and temperature conditions not mentioned); Homo sapiens [Switzer 1974]
- 0.014 mM for D-ribose 5-phosphate (cosubstrate ATP, in 50 mM Tris-HCl pH 8.0, at 25°C); Mycobacterium tuberculosis [Breda 2012]
- 0.021 mM for ATP (ATP in form of MgATP2-); Homo sapiens [Nosal 1993, Becker 2001]
- 0.021 mM for ATP (pH 7.5, 37ºC, isoenzyme PRSI); Homo sapiens [Nosal 1993]
- 0.021 mM for ATP (pH and temperature conditions not mentioned, rPRSI isoenzyme); Homo sapiens [Becker 2001]
- 0.023 mM for ATP (pH 8.0, 37ÂșC); Escherichia coli [Balzarini 1995]
- 0.025 mM for ATP (in 50 mM Tris-HCl pH 8.0, at 25°C); Mycobacterium tuberculosis [Breda 2012]
- 0.0289 mM for 5-phospho-alpha-D-ribose 1-diphosphate (pH 7.4, 37ºC, native enzyme from liver); Rattus norvegicus [Sonoda 1997]
- 0.03 mM for ATP (ATP in form of MgATP2-); Homo sapiens [Becker 1975]
- 0.03 mM for ATP (pH conditions not mentioned, 37ºC, wild type and mutant enzyme); Homo sapiens [Becker 1975]
- 0.033 mM for ribose 5-phosphate (pH 7.4, 37ºC); Homo sapiens [Fox 1972]
- 0.033 mM for ribose 5-phosphate (pH and temperature conditions not mentioned); Homo sapiens [Switzer 1974]
- 0.034 mM for D-ribose 5-phosphate (pH 8.0, 75°C); Thermus thermophilus [Esipov 2016]
- 0.038 mM for ATP (pH 8.0, 75°C); Thermus thermophilus [Esipov 2016]
- 0.038 mM for D-ribose 5-phosphate (pH and temperature conditions not mentioned); Bos taurus [Kian 1999]
- 0.04 mM for D-ribose 5-phosphate (pH 7.4, 37ºC, isoenzyme PRSI); Rattus norvegicus [Ishijima 1991]
- 0.04 mM for D-ribose 5-phosphate (pH 7.4, 37ºC, isoenzyme rPRSI); Rattus norvegicus [Sonoda 1997, Tatibana 1995]
- 0.04 mM for D-ribose 5-phosphate (pH 7.5, 37ºC); Hevea brasiliensis [Gallois 1997]
- 0.0402 mM for 5-phospho-alpha-D-ribose 1-diphosphate (pH 7.4, 37ºC, isoenzyme rPRSII); Rattus norvegicus [Sonoda 1997]
- 0.041 mM for Mg2+ (pH 8.0, 37ºC, phosphate 50 mM); Escherichia coli [Willemoes 2000]
- 0.0418 mM for 5-phospho-alpha-D-ribose 1-diphosphate (pH 7.4, 37ºC, isoenzyme rPRSI); Rattus norvegicus [Sonoda 1997]
- 0.044 mM for ATP (pH 7.4, 37ºC, isoenzyme PRSI); Rattus norvegicus [Ishijima 1991]
- 0.044 mM for ATP (pH 7.4, 37ºC, isoenzyme rPRSI); Rattus norvegicus [Sonoda 1997, Tatibana 1995]
- 0.045 mM for ATP (pH 7.4, 37ºC); Rattus norvegicus [Green 1973]
- 0.046 mM for ATP (ATP in form of MgATP2-); Salmonella enterica subsp. enterica serovar Typhimurium [Switzer 1974, Switzer 1978]
- 0.046 mM for ATP (pH and temperature conditions not mentioned); Salmonella enterica subsp. enterica serovar Typhimurium [Switzer 1974, Switzer 1978]
- 0.048 mM for D-ribose 5-phosphate (pH conditions not mentioned, 37ºC); Spinacia oleracea [Krath 2001a]
- 0.049 mM for ATP (pH 7.4, 37ºC, native enzyme from liver); Rattus norvegicus [Sonoda 1997]
- 0.05 mM for ATP (wild type enzyme, in 50 mM potassium phosphate at pH 7.5, 5 mM MgCl2, at 37°C); Bacillus amyloliquefaciens [Zakataeva 2012]
- 0.05-0.13 mM for D-ribose 5-phosphate (pH 7.5, 37ºC); Salmonella enterica subsp. enterica serovar Typhimurium [Switzer 1969]
- 0.051 mM for ATP (pH 8.0, 37ÂșC, isoenzyme II); Rattus norvegicus [Balzarini 1995]
- 0.052 mM for D-ribose 5-phosphate (pH 7.5, 37ºC, isoenzyme PRSI); Homo sapiens [Nosal 1993]
- 0.052 mM for D-ribose 5-phosphate (pH and temperature conditions not mentioned, rPRSI isoenzyme); Homo sapiens [Becker 2001]
- 0.053 mM for ATP (pH and temperature conditions not mentioned); Bos taurus [Kian 1999]
- 0.057 mM for ATP (mutant enzyme K199A); Bacillus subtilis [Hove-Jensen 2005]
- 0.058 mM for ATP (S0.5 value, Hill coefficient 1.7, pH 7.5, 25°C); Mycolicibacterium smegmatis [Donini 2017]
- 0.059 mM for D-ribose 5-phosphate (pH 7.5, 25°C); Mycolicibacterium smegmatis [Donini 2017]
- 0.059 mM for Mg2+ (pH 8.0, 37ºC, phosphate 5 mM); Escherichia coli [Willemoes 2000]
- 0.06 mM for ATP (ATP in form of MnATP2-); Salmonella enterica subsp. enterica serovar Typhimurium [Switzer 1969]
- 0.06 mM for ATP (mutant enzyme N120S, in 50 mM potassium phosphate at pH 7.5, 5 mM MgCl2, at 37°C); Bacillus amyloliquefaciens [Zakataeva 2012]
- 0.06 mM for ATP (pH 7.4, 37ºC, isoenzyme PRSII); Rattus norvegicus [Ishijima 1991]
- 0.06 mM for ATP (pH 7.4, 37ºC, isoenzyme rPRSII); Rattus norvegicus [Sonoda 1997, Tatibana 1995]
- 0.06 mM for ATP (pH 7.5, 37ºC, excess of Mn2+); Salmonella enterica subsp. enterica serovar Typhimurium [Switzer 1969]
- 0.06 mM for D-ribose 5-phosphate (in the presence of 5 mM Mn2+, in 50 mM potassium phosphate pH 8.0, at 37°C); Mycobacterium tuberculosis [Lucarelli 2010]
- 0.06 mM for D-ribose 5-phosphate (pH 10.5, 55°C, recombinant enzyme); Pyrobaculum calidifontis [Bibi 2016]
- 0.064 mM for D-ribose 5-phosphate (pH 7.4, 37ºC, native enzyme from liver); Rattus norvegicus [Sonoda 1997]
- 0.07 mM for D-ribose 5-phosphate (in the presence of 5 mM Mg2+, in 50 mM potassium phosphate pH 8.0, at 37°C); Mycobacterium tuberculosis [Lucarelli 2010]
- 0.07 mM for Mg2+ (pH 7.5, 37ºC, isoenzyme PRSI); Homo sapiens [Nosal 1993]
- 0.071 mM for D-ribose 5-phosphate (in the absence of Mg2+ or Mn2+, in 50 mM potassium phosphate pH 8.0, at 37°C); Mycobacterium tuberculosis [Lucarelli 2010]
- 0.073 mM for D-ribose 5-phosphate (pH 7.4, 37ºC, isoenzyme PRSII); Rattus norvegicus [Ishijima 1991]
- 0.073 mM for D-ribose 5-phosphate (pH 7.4, 37ºC, isoenzyme rPRSII); Rattus norvegicus [Sonoda 1997, Tatibana 1995]
- 0.077 mM for ATP (pH conditions not mentioned, 37ºC); Spinacia oleracea [Krath 2001a]
- 0.078 mM for ATP (ATP in form of MgATP2-); Rattus norvegicus [Roth 1974]
- 0.078 mM for ATP (pH 7.6, 37ºC, 100 mM phosphate); Rattus norvegicus [Roth 1974]
- 0.08 mM for ATP (pH 10.5, 55°C, recombinant enzyme); Pyrobaculum calidifontis [Bibi 2016]
- 0.083 mM for ATP (mutant enzyme D58H, in 50 mM potassium phosphate at pH 7.5, 5 mM MgCl2, at 37°C); Bacillus amyloliquefaciens [Zakataeva 2012]
- 0.083 mM for D-ribose 5-phosphate (pH 7.5, 37ºC, isoenzyme PRSII); Homo sapiens [Nosal 1993]
- 0.083 mM for D-ribose 5-phosphate (pH and temperature conditions not mentioned, rPRSII isoenzyme); Homo sapiens [Becker 2001]
- 0.094 mM for ATP (mutant enzyme L135I, in 50 mM potassium phosphate at pH 7.5, 5 mM MgCl2, at 37°C); Bacillus amyloliquefaciens [Zakataeva 2012]
- 0.1 mM for ATP (ATP in form of MgATP2-); Salmonella enterica subsp. enterica serovar Typhimurium [Switzer 1969]
- 0.1 mM for ATP (pH 7.5, 37ºC, excess of Mg2+, bimodal kinetic behavior); Salmonella enterica subsp. enterica serovar Typhimurium [Switzer 1969]
- 0.105 mM for D-ribose 5-phosphate (wild type enzyme, in 50 mM potassium phosphate at pH 7.5, 5 mM MgCl2, at 37°C); Bacillus amyloliquefaciens [Zakataeva 2012]
- 0.107 mM for D-ribose 5-phosphate (mutant enzyme K199A); Bacillus subtilis [Hove-Jensen 2005]
- 0.11 mM for D-ribose 5-phosphate (pH 7.6, 37ºC, isoenzyme 3); Spinacia oleracea [Krath 2001b]
- 0.11 mM for Mg2+ (pH 7.5, 37ºC, isoenzyme PRSII); Homo sapiens [Nosal 1993]
- 0.116 mM for CTP (pH 7.6, 37ºC, isoenzyme 3); Spinacia oleracea [Krath 2001b]
- 0.117 mM for AMP (pH 7.4, 37ºC, native enzyme from liver); Rattus norvegicus [Sonoda 1997]
- 0.12 mM for ATP (mutant enzyme K197A); Bacillus subtilis [Hove-Jensen 2005]
- 0.122 mM for AMP (pH 8.0, 37ÂșC); Homo sapiens [Balzarini 1995]
- 0.123 mM for AMP (pH 7.4, 37ºC, isoenzyme rPRSII); Rattus norvegicus [Sonoda 1997]
- 0.125 mM for AMP (pH 7.4, 37ºC, isoenzyme rPRSI); Rattus norvegicus [Sonoda 1997]
- 0.13 mM for ATP (mutant enzyme P200A); Bacillus subtilis [Hove-Jensen 2005]
- 0.132 mM for AMP (pH 8.0, 37ÂșC); Escherichia coli [Balzarini 1995]
- 0.135 mM for D-ribose 5-phosphate (pH 8.0, 37ºC); Homo sapiens [Parry 1996]
- 0.137 mM for UTP (pH 7.6, 37ºC, isoenzyme 3); Spinacia oleracea [Krath 2001b]
- 0.14 mM for ATP (pH 8.0, 37ºC); Homo sapiens [Parry 1996]
- 0.15-0.4 mM for AMP (pH 7.5, 37ºC); Salmonella enterica subsp. enterica serovar Typhimurium [Switzer 1969]
- 0.157 mM for D-ribose 5-phosphate (mutant enzyme D58H, in 50 mM potassium phosphate at pH 7.5, 5 mM MgCl2, at 37°C); Bacillus amyloliquefaciens [Zakataeva 2012]
- 0.16 mM for ATP (mutant enzyme V207A); Bacillus subtilis [Hove-Jensen 2005]
- 0.16 mM for D-ribose 5-phosphate (pH and temperature conditions not mentioned); Salmonella enterica subsp. enterica serovar Typhimurium [Switzer 1974, Switzer 1978]
- 0.167 mM for AMP (pH 8.0, 37ÂșC, isoenzyme II); Rattus norvegicus [Balzarini 1995]
- 0.17 mM for ATP (pH 7.6, 37ºC, isoenzyme 3); Spinacia oleracea [Krath 2001b]
- 0.18 mM for D-ribose 5-phosphate (mutant enzyme N120S, in 50 mM potassium phosphate at pH 7.5, 5 mM MgCl2, at 37°C); Bacillus amyloliquefaciens [Zakataeva 2012]
- 0.189 mM for D-ribose 5-phosphate (mutant enzyme L135I, in 50 mM potassium phosphate at pH 7.5, 5 mM MgCl2, at 37°C); Bacillus amyloliquefaciens [Zakataeva 2012]
- 0.19 mM for ATP (mutant enzyme R198A); Bacillus subtilis [Hove-Jensen 2005]
- 0.19 mM for ATP (mutant enzyme V204A); Bacillus subtilis [Hove-Jensen 2005]
- 0.19 mM for D-ribose 5-phosphate (pH 8.0, 37ºC, phosphate 50 mM); Escherichia coli [Willemoes 2000]
- 0.191 mM for ATP (wild-type enzyme); Bacillus subtilis [Hove-Jensen 2005]
- 0.193 mM for ATP (pH 8.0, 37ºC); Salmonella enterica subsp. enterica serovar Typhimurium [Parry 1996]
- 0.2 mM for ATP (pH 7.5, 37ºC); Hevea brasiliensis [Gallois 1997]
- 0.2 mM for D-ribose 5-phosphate (pH 7.4, 37ºC); Rattus norvegicus [Green 1973]
- 0.2 mM for Mg2+ (pH and temperature conditions not mentioned); Homo sapiens [Switzer 1974]
- 0.217 mM for D-ribose 5-phosphate (mutant enzyme K197A); Bacillus subtilis [Hove-Jensen 2005]
- 0.22 mM for ATP (ATP in form of MgATP2-); Rattus norvegicus [Roth 1978, Roth 1974]
- 0.22 mM for ATP (pH 7.6, 37ºC, excess of Mg2+); Rattus norvegicus [Roth 1974]
- 0.22 mM for ATP (pH and temperature conditions not mentioned); Rattus norvegicus [Roth 1978]
- 0.23 mM for ATP (mutant enzyme M208A); Bacillus subtilis [Hove-Jensen 2005]
- 0.23 mM for D-ribose 5-phosphate (wild-type enzyme); Bacillus subtilis [Hove-Jensen 2005]
- 0.233 mM for dATP (pH 7.6, 37ºC, isoenzyme 3); Spinacia oleracea [Krath 2001b]
- 0.263 mM for AMP (pH 8.0, 37ÂșC, isoenzyme I); Rattus norvegicus [Balzarini 1995]
- 0.29 mM for 5-phospho-D-ribose diphosphate (pH 7.6, 37ºC); Rattus norvegicus [Roth 1974]
- 0.29 mM for 5-phospho-D-ribose diphosphate (pH and temperature conditions not mentioned); Salmonella enterica subsp. enterica serovar Typhimurium, Rattus norvegicus [Switzer 1978, Roth 1978]
- 0.29 mM for ATP (mutant enzyme P202A); Bacillus subtilis [Hove-Jensen 2005]
- 0.298 mM for D-ribose 5-phosphate (pH 8.0, 37ºC); Salmonella enterica subsp. enterica serovar Typhimurium [Parry 1996]
- 0.308 mM for 9-(2-phosphonylmethoxyethoxy)adenine (pH 8.0, 37ÂșC, isoenzyme I); Rattus norvegicus [Balzarini 1995]
- 0.31 mM for ATP; [Bacillus] caldolyticus [Hove-Jensen 2004a]
- 0.317 mM for 2',3'-dideoxy-2',3'-didehydro-adenosine-5'-monophosphate (pH 8.0, 37ÂșC, isoenzyme II); Rattus norvegicus [Balzarini 1995]
- 0.32 mM for AMP (pH and temperature conditions not mentioned); Salmonella enterica subsp. enterica serovar Typhimurium [Switzer 1978]
- 0.323 mM for 2',3'-dideoxy-2',3'-didehydro-adenosine-5'-monophosphate (pH 8.0, 37ÂșC, isoenzyme I); Rattus norvegicus [Balzarini 1995]
- 0.35 mM for ATP (ATP in form of MnATP2-); Salmonella enterica subsp. enterica serovar Typhimurium [Switzer 1969]
- 0.35 mM for ATP (pH 7.5, 37ºC, no excess of Mn2+); Salmonella enterica subsp. enterica serovar Typhimurium [Switzer 1969]
- 0.377 mM for 2',3'-dideoxy-2',3'-didehydro-adenosine-5'-monophosphate (pH 8.0, 37ÂșC); Escherichia coli [Balzarini 1995]
- 0.41 mM for D-ribose 5-phosphate (pH conditions not mentioned, 37ºC, mutant enzyme); Homo sapiens [Becker 1975]
- 0.422 mM for 9-(2-phosphonylmethoxyethoxy)adenine (pH 8.0, 37ÂșC); Homo sapiens [Balzarini 1995]
- 0.48 mM for ATP (mutant enzyme E206A); Bacillus subtilis [Hove-Jensen 2005]
- 0.48 mM for D-ribose 5-phosphate (pH 8.2, 37ºC); Bacillus subtilis [Arnvig 1990]
- 0.53 mM for D-ribose 5-phosphate; [Bacillus] caldolyticus [Hove-Jensen 2004a]
- 0.56 mM for ATP (mutant enzyme R201A); Bacillus subtilis [Hove-Jensen 2005]
- 0.57 mM for D-ribose 5-phosphate (pH conditions not mentioned, 37ºC, wild type enzyme); Homo sapiens [Becker 1975]
- 0.575 mM for (S)9-(3-fluoro-2-phosphonylmethoxypropyl)adenine (pH 8.0, 37ÂșC); Escherichia coli [Balzarini 1995]
- 0.58 mM for ATP (ATP in form of MgATP2-); Salmonella enterica subsp. enterica serovar Typhimurium [Switzer 1969]
- 0.58 mM for ATP (pH 7.5, 37ºC, excess of Mg2+, bimodal kinetic behavior); Salmonella enterica subsp. enterica serovar Typhimurium [Switzer 1969]
- 0.588 mM for 9-(2-phosphonylmethoxyethoxy)adenine (pH 8.0, 37ÂșC); Escherichia coli [Balzarini 1995]
- 0.6 mM for Mg2+ (pH and temperature conditions not mentioned); Salmonella enterica subsp. enterica serovar Typhimurium [Switzer 1974]
- 0.65 mM for GTP (pH 7.6, 37ºC, isoenzyme 3); Spinacia oleracea [Krath 2001b]
- 0.656 mM for 9-(2-phosphonylmethoxyethyl)adenine (pH 8.0, 37ÂșC, isoenzyme I); Rattus norvegicus [Balzarini 1995]
- 0.66 mM for ATP (pH 8.2, 37ºC); Bacillus subtilis [Arnvig 1990]
- 0.661 mM for 9-(2-phosphonylmethoxyethyl)adenine (pH 8.0, 37ÂșC); Homo sapiens [Balzarini 1995]
- 0.7 mM for phosphate (pH 7.5, 37ºC, isoenzyme PRSI); Homo sapiens [Nosal 1993]
- 0.789 mM for 9-(2-phosphonylmethoxyethoxy)adenine (pH 8.0, 37ÂșC, isoenzyme II); Rattus norvegicus [Balzarini 1995]
- 0.791 mM for D-ribose 5-phosphate (pH 8.0, 37ºC); Bacillus subtilis [Parry 1996]
- 0.87 mM for ATP (mutant enzyme N203A); Bacillus subtilis [Hove-Jensen 2005]
- 1.013 mM for 9-(2-phosphonylmethoxyethyl)adenine (pH 8.0, 37ÂșC, isoenzyme II); Rattus norvegicus [Balzarini 1995]
- 1.127 mM for ATP (pH 8.0, 37ºC); Bacillus subtilis [Parry 1996]
- 1.14 mM for (R)9-(3-fluoro-2-phosphonylmethoxypropyl)adenine (pH 8.0, 37ÂșC); Escherichia coli [Balzarini 1995]
- 1.29 mM for (R)9-(2-phosphonylmethoxypropyl)adenine (pH 8.0, 37ÂșC); Escherichia coli [Balzarini 1995]
- 1.47 mM for 9-(2-phosphonylmethoxyethyl)adenine (pH 8.0, 37ÂșC); Escherichia coli [Balzarini 1995]
- 1.5 mM for Mg2+ (pH 7.5, 37ºC); Hevea brasiliensis [Gallois 1997]
- 1.54 mM for (S)9-(2-phosphonylmethoxypropyl)adenine (pH 8.0, 37ÂșC); Escherichia coli [Balzarini 1995]
- 1.923 mM for (R)9-(3-fluoro-2-phosphonylmethoxypropyl)adenine (pH 8.0, 37ÂșC, isoenzyme I); Rattus norvegicus [Balzarini 1995]
- 2.1 mM for phosphate (pH 7.5, 37ºC, isoenzyme PRSII); Homo sapiens [Nosal 1993]
- 2.174 mM for (S)9-(2-phosphonylmethoxypropyl)adenine (pH 8.0, 37ÂșC); Homo sapiens [Balzarini 1995]
- 2.3 mM for phosphate (pH 7.5, 37ºC, high affinity site); Salmonella enterica subsp. enterica serovar Typhimurium [Switzer 1969]
- 2.6 mM for ATP (pH and temperature not specified in the publication); Methanocaldococcus jannaschii [Kadziola 2005]
- 2.8 mM for D-ribose 5-phosphate (pH and temperature not specified in the publication); Methanocaldococcus jannaschii [Kadziola 2005]
- 2.9 mM for ATP (ATP in form of MgATP2-); Salmonella enterica subsp. enterica serovar Typhimurium [Switzer 1969]
- 2.9 mM for ATP (pH 7.5, 37ºC, no excess of Mg2+); Salmonella enterica subsp. enterica serovar Typhimurium [Switzer 1969]
- 3.571 mM for (R)9-(2-phosphonylmethoxypropyl)adenine (pH 8.0, 37ÂșC); Homo sapiens [Balzarini 1995]
- 3.636 mM for (S)9-(3-fluoro-2-phosphonylmethoxypropyl)adenine (pH 8.0, 37ÂșC, isoenzyme I); Rattus norvegicus [Balzarini 1995]
- 40 mM for phosphate (pH 7.5, 37ºC, low affinity site); Salmonella enterica subsp. enterica serovar Typhimurium [Switzer 1969]

Enzyme: EC 2.7.6.1: ribose-phosphate diphosphokinase.

References:
[Kian 1999] Kian, I.A.; Etingof, R.N. Purine biosynthesis de novo in bovine retina: purification and characterization of amidophosphoribosyl transferase and phosphoribosyl pyrophosphate synthetase (1999), Biochemistry, 64, 648-651.
[Switzer 1969] Switzer, R.L. Regulation and mechanism of phosphoribosylpyrophosphate synthetase. I. Purification and properties of the enzyme from Salmonella typhimurium (1969), J. Biol. Chem., 244, 2854-2863.
[Ashihara 1977] Ashihara, H. Characterization of phosphoribosylpyrophosphate synthetase from spinach leaves (1977), Z. Pflanzenphysiol., 83, 379-392.
[Switzer 1974] Switzer, R.L. Phosphoribosylpyrophosphate synthetase and related pyrophosphokinases (1974), The Enzymes,3rd Ed. (Boyer,P. D. ,ed. ), 10, 607-629.
[Switzer 1978] Switzer, R.L.; Gibson, K.J. Phosphoribosylpyrophosphate synthetase (ribose-5-phosphate pyrophosphokinase) from Salmonella typhimurium (1978), Methods Enzymol., 51, 3-11.
[Roth 1978] Roth, D.G.; White, C.; Deuel, T.F. Ribosephosphate pyrophosphokinase (rat liver) (1978), Methods Enzymol., 51, 12-17.
[Arnvig 1990] Arnvig, K.; Hove-Jensen, B.; Switzer, R.L. Purification and properties of phosphoribosyl-diphosphate synthetase from Bacillus subtilis (1990), Eur. J. Biochem., 192, 195-200.
[Ishijima 1991] Ishijima, S.; Kita, K.; Ahmad, I.; Ishizuka, T.; Taira, M.; Tatibana, M. Expression of rat phosphoribosylpyrophosphate synthetase subunits I and II in Escherichia coli. Isolation and characterization of the recombinant isoforms (1991), J. Biol. Chem., 266, 15693-15697.
[Roth 1974] Roth, D.G.; Shelton, E.; Deuel, T.F. Purification and properties of phosphoribosyl pyrophosphate synthetase from rat liver (1974), J. Biol. Chem., 249, 291-296.
[Fox 1972] Fox, I.H.; Kelley, W.N. Human phosphoribosylpyrophosphate synthetase. Kinetic mechanism and end product inhibition (1972), J. Biol. Chem., 247, 2126-2131.
[Switzer 1973] Switzer, R.L.; Sogin, D.C. Regulation and mechanism of phosphoribosylpyrophosphate synthetase. V. Inhibition by end products and regulation by adenosine diphosphate (1973), J. Biol. Chem., 248, 1063-1073.
[Nosal 1993] Nosal, J.M.; Switzer, R.L.; Becker, M.A. Overexpression, purification, and characterization of recombinant human 5-phosphoribosyl-1-pyrophosphate synthetase isozymes I and II (1993), J. Biol. Chem., 268, 10168-10175.
[Becker 1975] Becker, M.A.; Kostel, P.J.; Meyer, L.J. Human phosphoribosylpyrophosphate synthetase. Comparison of purified normal and mutant enzymes (1975), J. Biol. Chem., 250, 6822-6830.
[Green 1973] Green, C.D.; Martin, D.W. Characterization of a feedback-resistant phosphoribosylpyrophosphate synthetase from cultured, mutagenized hepatoma cells that overproduce purines (1973), Proc. Natl. Acad. Sci. USA, 70, 3698-3702.
[Parry 1996] Parry, R.J.; Burns, M.R.; Skae, P.N.; Hoyt, J.C.; Pal, B. Carbocyclic analogues of D-ribose-5-phosphate: synthesis and behavior with 5-phosphoribosyl alpha-1-pyrophosphate synthetases (1996), Bioorg. Med. Chem., 4, 1077-1088.
[Balzarini 1995] Balzarini, J.; Nave, J.F.; Becker, M.A.; Tatibana, M.; De Clercq, E. Kinetic properties of adenine nucleotide analogs against purified 5-phosphoribosyl-1-pyrophosphate synthetase from E. coli, rat liver and human erythrocytes (1995), Nucleosides Nucleotides, 14, 1861-1871.
[Sonoda 1997] Sonoda, T.; Kita, K.; Ishijima, S.; Ishizuka, T.; Ahmad, I.; Tatibana, M. Kinetic and regulatory properties of rat liver phosphoribosylpyrophosphate synthetase complex are partly distinct from those of isolated recombinant component catalytic subunits (1997), J. Biochem., 122, 635-640.
[Krath 2001a] Krath, B.N.; Hove-Jensen, B. Implications of secondary structure prediction and amino acid sequence comparison of class I and class II phosphoribosyl diphosphate synthases on catalysis, regulation, and quaternary structure (2001), Protein Sci., 10, 2317-2324.
[Becker 2001] Becker, M.A. Phosphoribosylpyrophosphate synthetase and the regulation of phosphoribosylpyrophosphate production in human cells (2001), Prog. Nucleic Acid Res. Mol. Biol., 69, 115-148.
[Tatibana 1995] Tatibana, M.; Kita, K.; Taira, M.; Ishijima, S.; Sonoda, T.; Ishizuka, T.; Iizasa, T.; Ahmad, I. Mammalian phosphoribosyl-pyrophosphate synthetase (1995), Adv. Enzyme Regul., 35, 229-249.
[Gallois 1997] Gallois, R.; Prevot, J.C.; Clement, A.; Jacob, J.L. Purification and characterization of phosphoribosylpyrophosphate synthetase from rubber tree latex (1997), Plant Physiol., 115, 847-852.
[Willemoes 2000] Willemoes, M.; Hove-Jensen, B.; Larsen, S. Steady state kinetic model for the binding of substrates and allosteric effectors to Escherichia coli phosphoribosyl-diphosphate synthase (2000), J. Biol. Chem., 275, 35408-35412.
[Krath 2001b] Krath, B.N.; Hove-Jensen, B. Class II recombinant phosphoribosyl diphosphate synthase from spinach. Phosphate independence and diphosphoryl donor specificity (2001), J. Biol. Chem., 276, 17851-17856.
[Hove-Jensen 2004a] Hove-Jensen, B.; McGuire, J.N. Surface exposed amino acid differences between mesophilic and thermophilic phosphoribosyl diphosphate synthase (2004), Eur. J. Biochem., 271, 4526-4533.
[Hove-Jensen 2005] Hove-Jensen, B.; Bentsen, A.K.; Harlow, K.W. Catalytic residues Lys197 and Arg199 of Bacillus subtilis phosphoribosyl diphosphate synthase. Alanine-scanning mutagenesis of the flexible catalytic loop (2005), FEBS J., 272, 3631-3639.
[Zakataeva 2012] Zakataeva, N.P.; Romanenkov, D.V.; Skripnikova, V.S.; Vitushkina, M.V.; Livshits, V.A.; Kivero, A.D.; Novikova, A.E. Wild-type and feedback-resistant phosphoribosyl pyrophosphate synthetases from Bacillus amyloliquefaciens: purification, characterization, and application to increase purine nucleoside production (2012), Appl. Microbiol. Biotechnol., 93, 2023-2033.
[Alderwick 2011] Alderwick, L.J.; Lloyd, G.S.; Lloyd, A.J.; Lovering, A.L.; Eggeling, L.; Besra, G.S. Biochemical characterization of the Mycobacterium tuberculosis phosphoribosyl-1-pyrophosphate synthetase (2011), Glycobiology, 21, 410-425.
[Lucarelli 2010] Lucarelli, A.P.; Buroni, S.; Pasca, M.R.; Rizzi, M.; Cavagnino, A.; Valentini, G.; Riccardi, G.; Chiarelli, L.R. Mycobacterium tuberculosis phosphoribosylpyrophosphate synthetase: biochemical features of a crucial enzyme for mycobacterial cell wall biosynthesis (2010), PLoS ONE, 5, e15494.
[Breda 2012] Breda, A.; Martinelli, L.K.; Bizarro, C.V.; Rosado, L.A.; Borges, C.B.; Santos, D.S.; Basso, L.A. Wild-type phosphoribosylpyrophosphate synthase (PRS) from Mycobacterium tuberculosis: a bacterial class II PRS? (2012), PLoS ONE, 7, e39245.
[Kadziola 2005] Kadziola, A.; Jepsen, C.H.; Johansson, E.; McGuire, J.; Larsen, S.; Hove-Jensen, B. Novel class III phosphoribosyl diphosphate synthase: structure and properties of the tetrameric, phosphate-activated, non-allosterically inhibited enzyme from Methanocaldococcus jannaschii (2005), J. Mol. Biol., 354, 815-828.
[Bibi 2016] Bibi, T.; Perveen, S.; Aziz, I.; Bashir, Q.; Rashid, N.; Imanaka, T.; Akhtar, M. Pcal_1127, a highly stable and efficient ribose-5-phosphate pyrophosphokinase from Pyrobaculum calidifontis (2016), Extremophiles, 20, 821-830.
[Donini 2017] Donini, S.; Garavaglia, S.; Ferraris, D.M.; Miggiano, R.; Mori, S.; Shibayama, K.; Rizzi, M. Biochemical and structural investigations on phosphoribosylpyrophosphate synthetase from Mycobacterium smegmatis (2017), PLoS ONE, 12, e0175815 .
[Esipov 2016] Esipov, R.; Abramchik, Y.; Fateev, I.; Muravyova, T.; Artemova, K.; Konstantinova, I.; Kuranova, I.; Miroshnikov, A. Recombinant phosphoribosyl pyrophosphate synthetases from Thermus thermophilus HB27 Isolation and properties (2016), Russ. J. Bioorg. Chem., 42, 512-521 .